Pathway figure: TPA-induced survival signaling
Paper: Tissue-type Plasminogen Activator (tPA) Promotes M1 Macrophage Survival through p90 Ribosomal S6 Kinase (RSK) and p38 Mitogen-activated Protein Kinase (MAPK) Pathway. Ling Lin, et al. J Biol Chem. 2015 Mar 20;290(12):7910-7917. PMC4367289, F6
Text mining of the figure suggests these Homo sapiens genes: HADHA, PLAT, LRP1, C1D, MAPK3, MAPK1, RPS6KA1, RPS6KA2, RPS6KA3, RPS6KA4, RPS6KA5, RPS6KA6, CRK, MAPK14, AIMP2, GRAP2, AHSA1, POLDIP2, MAPK11, MAPK12, MAPK13

Caption: Schematic illustration of tPA-induced survival signaling. tPA binds to receptor LRP-1 and induces sequential phosphorylation of Erk1/2, p90RSK, and p38, which in turn promotes the survival of M1 macrophages. Knock-out or siRNA knockdown of LRP-1 or pretreatment with the respective inhibitor of Erk1/2, p90RSK, or p38 blocks the cytoprotective effects of tPA.
